A logical model


Species
- STAT1: levels 0-1
- IL2_e: levels 0-1
- IL27_e: levels 0-1
- TGFB: levels 0-1
- TBET: levels 0-1
- IL23_e: levels 0-1
- IL2: levels 0-1
- IL12_e: levels 0-1
- STAT3: levels 0-1
- IL15_e: levels 0-1
- IL10: levels 0-1
- IL21_e: levels 0-1
- IL17: levels 0-1
- RORGT: levels 0-1
- IL21: levels 0-1
- FOXP3: levels 0-1
- IFNB_e: levels 0-1
- IL4: levels 0-1
- STAT5: levels 0-2
- IL6_e: levels 0-1
- STAT4: levels 0-1
- TGFB_e: levels 0-1
- NFAT: levels 0-1
- IFNG: levels 0-1
- STAT6: levels 0-1
- IL10_e: levels 0-1
- APC: levels 0-1
- IL2R: levels 0-2
- IL4_e: levels 0-1
- GATA3: levels 0-1
- IL2RA: levels 0-1
- IL23: levels 0-1
- IFNG_e: levels 0-1
- proliferation: levels 0-1

Logical rules
- STAT1: level 1 if active inputs are exactly {IFNG}; level 1 if active inputs are exactly {IL27_e}; level 1 if active inputs are exactly {IL27_e, IFNG}; level 1 if active inputs are exactly {IFNG_e}; level 1 if active inputs are exactly {IFNG_e, IFNG}; level 1 if active inputs are exactly {IL27_e, IFNG_e}; level 1 if active inputs are exactly {IL27_e, IFNG_e, IFNG}; level 1 if active inputs are exactly {IFNB_e}; level 1 if active inputs are exactly {IFNB_e, IFNG}; level 1 if active inputs are exactly {IFNB_e, IFNG_e}; level 1 if active inputs are exactly {IFNB_e, IFNG_e, IFNG}; level 1 if active inputs are exactly {IFNB_e, IL27_e}; level 1 if active inputs are exactly {IFNB_e, IL27_e, IFNG}; level 1 if active inputs are exactly {IFNB_e, IL27_e, IFNG_e}; level 1 if active inputs are exactly {IFNB_e, IL27_e, IFNG_e, IFNG}; otherwise 0
   inputs: IL27_e (activates), IFNB_e (activates), IFNG (activates), IFNG_e (activates)
- TGFB: level 1 if active inputs are exactly {FOXP3, proliferation, NFAT}; otherwise 0
   inputs: FOXP3 (activates), NFAT (activates), proliferation (activates)
- TBET: level 1 if active inputs are exactly {TBET}; level 1 if active inputs are exactly {TBET, STAT1}; level 1 if active inputs are exactly {STAT1}; otherwise 0
   inputs: STAT1 (activates), TBET (activates), GATA3 (inhibits)
- IL2: level 1 if active inputs are exactly {NFAT}; level 1 if active inputs are exactly {STAT6, NFAT}; level 1 if active inputs are exactly {TBET, NFAT}; level 1 if active inputs are exactly {TBET, STAT6, NFAT}; level 1 if active inputs are exactly {STAT5, NFAT}; level 1 if active inputs are exactly {STAT5, TBET, NFAT}; level 1 if active inputs are exactly {NFAT, APC}; level 1 if active inputs are exactly {STAT6, NFAT, APC}; level 1 if active inputs are exactly {STAT5, NFAT, APC}; level 1 if active inputs are exactly {APC}; level 1 if active inputs are exactly {APC, STAT6}; level 1 if active inputs are exactly {STAT5, APC}; otherwise 0
   inputs: TBET (inhibits), FOXP3 (inhibits), STAT5 (inhibits), NFAT (activates), STAT6 (inhibits), APC (regulates)
- STAT3: level 1 if active inputs are exactly {RORGT, IL23, STAT3}; level 1 if active inputs are exactly {IL21}; level 1 if active inputs are exactly {IL21, STAT3}; level 1 if active inputs are exactly {IL23, IL21}; level 1 if active inputs are exactly {IL23, IL21, STAT3}; level 1 if active inputs are exactly {RORGT, IL21}; level 1 if active inputs are exactly {RORGT, IL21, STAT3}; level 1 if active inputs are exactly {RORGT, IL23, IL21}; level 1 if active inputs are exactly {RORGT, IL23, IL21, STAT3}; level 1 if active inputs are exactly {IL10}; level 1 if active inputs are exactly {IL10, STAT3}; level 1 if active inputs are exactly {IL10, IL21}; level 1 if active inputs are exactly {IL10, IL21, STAT3}; level 1 if active inputs are exactly {IL10, IL23}; level 1 if active inputs are exactly {IL10, IL23, STAT3}; level 1 if active inputs are exactly {IL10, IL23, IL21}; level 1 if active inputs are exactly {IL10, IL23, IL21, STAT3}; level 1 if active inputs are exactly {IL10, RORGT}; level 1 if active inputs are exactly {IL10, RORGT, STAT3}; level 1 if active inputs are exactly {IL10, RORGT, IL21}; level 1 if active inputs are exactly {IL10, RORGT, IL21, STAT3}; level 1 if active inputs are exactly {IL10, RORGT, IL23}; level 1 if active inputs are exactly {IL10, RORGT, IL23, STAT3}; level 1 if active inputs are exactly {IL10, RORGT, IL23, IL21}; level 1 if active inputs are exactly {IL10, RORGT, IL23, IL21, STAT3}; level 1 if active inputs are exactly {IL27_e}; level 1 if active inputs are exactly {IL27_e, STAT3}; level 1 if active inputs are exactly {IL27_e, IL21}; level 1 if active inputs are exactly {IL27_e, IL21, STAT3}; level 1 if active inputs are exactly {IL27_e, IL23}; level 1 if active inputs are exactly {IL27_e, IL23, STAT3}; level 1 if active inputs are exactly {IL27_e, IL23, IL21}; level 1 if active inputs are exactly {IL27_e, IL23, IL21, STAT3}; level 1 if active inputs are exactly {IL27_e, RORGT}; level 1 if active inputs are exactly {IL27_e, RORGT, STAT3}; level 1 if active inputs are exactly {IL27_e, RORGT, IL21}; level 1 if active inputs are exactly {IL27_e, RORGT, IL21, STAT3}; level 1 if active inputs are exactly {IL27_e, RORGT, IL23}; level 1 if active inputs are exactly {IL27_e, RORGT, IL23, STAT3}; level 1 if active inputs are exactly {IL27_e, RORGT, IL23, IL21}; level 1 if active inputs are exactly {IL27_e, RORGT, IL23, IL21, STAT3}; level 1 if active inputs are exactly {IL27_e, IL10}; level 1 if active inputs are exactly {IL27_e, IL10, STAT3}; level 1 if active inputs are exactly {IL27_e, IL10, IL21}; level 1 if active inputs are exactly {IL27_e, IL10, IL21, STAT3}; level 1 if active inputs are exactly {IL27_e, IL10, IL23}; level 1 if active inputs are exactly {IL27_e, IL10, IL23, STAT3}; level 1 if active inputs are exactly {IL27_e, IL10, IL23, IL21}; level 1 if active inputs are exactly {IL27_e, IL10, IL23, IL21, STAT3}; level 1 if active inputs are exactly {IL27_e, IL10, RORGT}; level 1 if active inputs are exactly {IL27_e, IL10, RORGT, STAT3}; level 1 if active inputs are exactly {IL27_e, IL10, RORGT, IL21}; level 1 if active inputs are exactly {IL27_e, IL10, RORGT, IL21, STAT3}; level 1 if active inputs are exactly {IL27_e, IL10, RORGT, IL23}; level 1 if active inputs are exactly {IL27_e, IL10, RORGT, IL23, STAT3}; level 1 if active inputs are exactly {IL27_e, IL10, RORGT, IL23, IL21}; level 1 if active inputs are exactly {IL27_e, IL10, RORGT, IL23, IL21, STAT3}; level 1 if active inputs are exactly {IL23_e, RORGT, STAT3}; level 1 if active inputs are exactly {IL23_e, RORGT, IL23, STAT3}; level 1 if active inputs are exactly {IL23_e, IL21}; level 1 if active inputs are exactly {IL23_e, IL21, STAT3}; level 1 if active inputs are exactly {IL23_e, IL23, IL21}; level 1 if active inputs are exactly {IL23_e, IL23, IL21, STAT3}; level 1 if active inputs are exactly {IL23_e, RORGT, IL21}; level 1 if active inputs are exactly {IL23_e, RORGT, IL21, STAT3}; level 1 if active inputs are exactly {IL23_e, RORGT, IL23, IL21}; level 1 if active inputs are exactly {IL23_e, RORGT, IL23, IL21, STAT3}; level 1 if active inputs are exactly {IL23_e, IL10}; level 1 if active inputs are exactly {IL23_e, IL10, STAT3}; level 1 if active inputs are exactly {IL23_e, IL10, IL21}; level 1 if active inputs are exactly {IL23_e, IL10, IL21, STAT3}; level 1 if active inputs are exactly {IL23_e, IL10, IL23}; level 1 if active inputs are exactly {IL23_e, IL10, IL23, STAT3}; level 1 if active inputs are exactly {IL23_e, IL10, IL23, IL21}; level 1 if active inputs are exactly {IL23_e, IL10, IL23, IL21, STAT3}; level 1 if active inputs are exactly {IL23_e, IL10, RORGT}; level 1 if active inputs are exactly {IL23_e, IL10, RORGT, STAT3}; level 1 if active inputs are exactly {IL23_e, IL10, RORGT, IL21}; level 1 if active inputs are exactly {IL23_e, IL10, RORGT, IL21, STAT3}; level 1 if active inputs are exactly {IL23_e, IL10, RORGT, IL23}; level 1 if active inputs are exactly {IL23_e, IL10, RORGT, IL23, STAT3}; level 1 if active inputs are exactly {IL23_e, IL10, RORGT, IL23, IL21}; level 1 if active inputs are exactly {IL23_e, IL10, RORGT, IL23, IL21, STAT3}; level 1 if active inputs are exactly {IL23_e, IL27_e}; level 1 if active inputs are exactly {IL23_e, IL27_e, STAT3}; level 1 if active inputs are exactly {IL23_e, IL27_e, IL21}; level 1 if active inputs are exactly {IL23_e, IL27_e, IL21, STAT3}; level 1 if active inputs are exactly {IL23_e, IL27_e, IL23}; level 1 if active inputs are exactly {IL23_e, IL27_e, IL23, STAT3}; level 1 if active inputs are exactly {IL23_e, IL27_e, IL23, IL21}; level 1 if active inputs are exactly {IL23_e, IL27_e, IL23, IL21, STAT3}; level 1 if active inputs are exactly {IL23_e, IL27_e, RORGT}; level 1 if active inputs are exactly {IL23_e, IL27_e, RORGT, STAT3}; level 1 if active inputs are exactly {IL23_e, IL27_e, RORGT, IL21}; level 1 if active inputs are exactly {IL23_e, IL27_e, RORGT, IL21, STAT3}; level 1 if active inputs are exactly {IL23_e, IL27_e, RORGT, IL23}; level 1 if active inputs are exactly {IL23_e, IL27_e, RORGT, IL23, STAT3}; level 1 if active inputs are exactly {IL23_e, IL27_e, RORGT, IL23, IL21}; level 1 if active inputs are exactly {IL23_e, IL27_e, RORGT, IL23, IL21, STAT3}; level 1 if active inputs are exactly {IL23_e, IL27_e, IL10}; level 1 if active inputs are exactly {IL23_e, IL27_e, IL10, STAT3}; level 1 if active inputs are exactly {IL23_e, IL27_e, IL10, IL21}; level 1 if active inputs are exactly {IL23_e, IL27_e, IL10, IL21, STAT3}; level 1 if active inputs are exactly {IL23_e, IL27_e, IL10, IL23}; level 1 if active inputs are exactly {IL23_e, IL27_e, IL10, IL23, STAT3}; level 1 if active inputs are exactly {IL23_e, IL27_e, IL10, IL23, IL21}; level 1 if active inputs are exactly {IL23_e, IL27_e, IL10, IL23, IL21, STAT3}; level 1 if active inputs are exactly {IL23_e, IL27_e, IL10, RORGT}; level 1 if active inputs are exactly {IL23_e, IL27_e, IL10, RORGT, STAT3}; level 1 if active inputs are exactly {IL23_e, IL27_e, IL10, RORGT, IL21}; level 1 if active inputs are exactly {IL23_e, IL27_e, IL10, RORGT, IL21, STAT3}; level 1 if active inputs are exactly {IL23_e, IL27_e, IL10, RORGT, IL23}; level 1 if active inputs are exactly {IL23_e, IL27_e, IL10, RORGT, IL23, STAT3}; level 1 if active inputs are exactly {IL23_e, IL27_e, IL10, RORGT, IL23, IL21}; level 1 if active inputs are exactly {IL23_e, IL27_e, IL10, RORGT, IL23, IL21, STAT3}; level 1 if active inputs are exactly {IL21_e}; level 1 if active inputs are exactly {IL21_e, STAT3}; level 1 if active inputs are exactly {IL21_e, IL21}; level 1 if active inputs are exactly {IL21_e, IL21, STAT3}; level 1 if active inputs are exactly {IL21_e, IL23}; level 1 if active inputs are exactly {IL21_e, IL23, STAT3}; level 1 if active inputs are exactly {IL21_e, IL23, IL21}; level 1 if active inputs are exactly {IL21_e, IL23, IL21, STAT3}; level 1 if active inputs are exactly {IL21_e, RORGT}; level 1 if active inputs are exactly {IL21_e, RORGT, STAT3}; level 1 if active inputs are exactly {IL21_e, RORGT, IL21}; level 1 if active inputs are exactly {IL21_e, RORGT, IL21, STAT3}; level 1 if active inputs are exactly {IL21_e, RORGT, IL23}; level 1 if active inputs are exactly {IL21_e, RORGT, IL23, STAT3}; level 1 if active inputs are exactly {IL21_e, RORGT, IL23, IL21}; level 1 if active inputs are exactly {IL21_e, RORGT, IL23, IL21, STAT3}; level 1 if active inputs are exactly {IL21_e, IL10}; level 1 if active inputs are exactly {IL21_e, IL10, STAT3}; level 1 if active inputs are exactly {IL21_e, IL10, IL21}; level 1 if active inputs are exactly {IL21_e, IL10, IL21, STAT3}; level 1 if active inputs are exactly {IL21_e, IL10, IL23}; level 1 if active inputs are exactly {IL21_e, IL10, IL23, STAT3}; level 1 if active inputs are exactly {IL21_e, IL10, IL23, IL21}; level 1 if active inputs are exactly {IL21_e, IL10, IL23, IL21, STAT3}; level 1 if active inputs are exactly {IL21_e, IL10, RORGT}; level 1 if active inputs are exactly {IL21_e, IL10, RORGT, STAT3}; level 1 if active inputs are exactly {IL21_e, IL10, RORGT, IL21}; level 1 if active inputs are exactly {IL21_e, IL10, RORGT, IL21, STAT3}; level 1 if active inputs are exactly {IL21_e, IL10, RORGT, IL23}; level 1 if active inputs are exactly {IL21_e, IL10, RORGT, IL23, STAT3}; level 1 if active inputs are exactly {IL21_e, IL10, RORGT, IL23, IL21}; level 1 if active inputs are exactly {IL21_e, IL10, RORGT, IL23, IL21, STAT3}; level 1 if active inputs are exactly {IL21_e, IL27_e}; level 1 if active inputs are exactly {IL21_e, IL27_e, STAT3}; level 1 if active inputs are exactly {IL21_e, IL27_e, IL21}; level 1 if active inputs are exactly {IL21_e, IL27_e, IL21, STAT3}; level 1 if active inputs are exactly {IL21_e, IL27_e, IL23}; level 1 if active inputs are exactly {IL21_e, IL27_e, IL23, STAT3}; level 1 if active inputs are exactly {IL21_e, IL27_e, IL23, IL21}; level 1 if active inputs are exactly {IL21_e, IL27_e, IL23, IL21, STAT3}; level 1 if active inputs are exactly {IL21_e, IL27_e, RORGT}; level 1 if active inputs are exactly {IL21_e, IL27_e, RORGT, STAT3}; level 1 if active inputs are exactly {IL21_e, IL27_e, RORGT, IL21}; level 1 if active inputs are exactly {IL21_e, IL27_e, RORGT, IL21, STAT3}; level 1 if active inputs are exactly {IL21_e, IL27_e, RORGT, IL23}; level 1 if active inputs are exactly {IL21_e, IL27_e, RORGT, IL23, STAT3}; level 1 if active inputs are exactly {IL21_e, IL27_e, RORGT, IL23, IL21}; level 1 if active inputs are exactly {IL21_e, IL27_e, RORGT, IL23, IL21, STAT3}; level 1 if active inputs are exactly {IL21_e, IL27_e, IL10}; level 1 if active inputs are exactly {IL21_e, IL27_e, IL10, STAT3}; level 1 if active inputs are exactly {IL21_e, IL27_e, IL10, IL21}; level 1 if active inputs are exactly {IL21_e, IL27_e, IL10, IL21, STAT3}; level 1 if active inputs are exactly {IL21_e, IL27_e, IL10, IL23}; level 1 if active inputs are exactly {IL21_e, IL27_e, IL10, IL23, STAT3}; level 1 if active inputs are exactly {IL21_e, IL27_e, IL10, IL23, IL21}; level 1 if active inputs are exactly {IL21_e, IL27_e, IL10, IL23, IL21, STAT3}; level 1 if active inputs are exactly {IL21_e, IL27_e, IL10, RORGT}; level 1 if active inputs are exactly {IL21_e, IL27_e, IL10, RORGT, STAT3}; level 1 if active inputs are exactly {IL21_e, IL27_e, IL10, RORGT, IL21}; level 1 if active inputs are exactly {IL21_e, IL27_e, IL10, RORGT, IL21, STAT3}; level 1 if active inputs are exactly {IL21_e, IL27_e, IL10, RORGT, IL23}; level 1 if active inputs are exactly {IL21_e, IL27_e, IL10, RORGT, IL23, STAT3}; level 1 if active inputs are exactly {IL21_e, IL27_e, IL10, RORGT, IL23, IL21}; level 1 if active inputs are exactly {IL21_e, IL27_e, IL10, RORGT, IL23, IL21, STAT3}; level 1 if active inputs are exactly {IL23_e, IL21_e}; level 1 if active inputs are exactly {IL23_e, IL21_e, STAT3}; level 1 if active inputs are exactly {IL23_e, IL21_e, IL21}; level 1 if active inputs are exactly {IL23_e, IL21_e, IL21, STAT3}; level 1 if active inputs are exactly {IL23_e, IL21_e, IL23}; level 1 if active inputs are exactly {IL23_e, IL21_e, IL23, STAT3}; level 1 if active inputs are exactly {IL23_e, IL21_e, IL23, IL21}; level 1 if active inputs are exactly {IL23_e, IL21_e, IL23, IL21, STAT3}; level 1 if active inputs are exactly {IL23_e, IL21_e, RORGT}; level 1 if active inputs are exactly {IL23_e, IL21_e, RORGT, STAT3}; level 1 if active inputs are exactly {IL23_e, IL21_e, RORGT, IL21}; level 1 if active inputs are exactly {IL23_e, IL21_e, RORGT, IL21, STAT3}; level 1 if active inputs are exactly {IL23_e, IL21_e, RORGT, IL23}; level 1 if active inputs are exactly {IL23_e, IL21_e, RORGT, IL23, STAT3}; level 1 if active inputs are exactly {IL23_e, IL21_e, RORGT, IL23, IL21}; level 1 if active inputs are exactly {IL23_e, IL21_e, RORGT, IL23, IL21, STAT3}; level 1 if active inputs are exactly {IL23_e, IL21_e, IL10}; level 1 if active inputs are exactly {IL23_e, IL21_e, IL10, STAT3}; level 1 if active inputs are exactly {IL23_e, IL21_e, IL10, IL21}; level 1 if active inputs are exactly {IL23_e, IL21_e, IL10, IL21, STAT3}; level 1 if active inputs are exactly {IL23_e, IL21_e, IL10, IL23}; level 1 if active inputs are exactly {IL23_e, IL21_e, IL10, IL23, STAT3}; level 1 if active inputs are exactly {IL23_e, IL21_e, IL10, IL23, IL21}; level 1 if active inputs are exactly {IL23_e, IL21_e, IL10, IL23, IL21, STAT3}; level 1 if active inputs are exactly {IL23_e, IL21_e, IL10, RORGT}; level 1 if active inputs are exactly {IL23_e, IL21_e, IL10, RORGT, STAT3}; level 1 if active inputs are exactly {IL23_e, IL21_e, IL10, RORGT, IL21}; level 1 if active inputs are exactly {IL23_e, IL21_e, IL10, RORGT, IL21, STAT3}; level 1 if active inputs are exactly {IL23_e, IL21_e, IL10, RORGT, IL23}; level 1 if active inputs are exactly {IL23_e, IL21_e, IL10, RORGT, IL23, STAT3}; level 1 if active inputs are exactly {IL23_e, IL21_e, IL10, RORGT, IL23, IL21}; level 1 if active inputs are exactly {IL23_e, IL21_e, IL10, RORGT, IL23, IL21, STAT3}; level 1 if active inputs are exactly {IL23_e, IL21_e, IL27_e}; level 1 if active inputs are exactly {IL23_e, IL21_e, IL27_e, STAT3}; level 1 if active inputs are exactly {IL23_e, IL21_e, IL27_e, IL21}; level 1 if active inputs are exactly {IL23_e, IL21_e, IL27_e, IL21, STAT3}; level 1 if active inputs are exactly {IL23_e, IL21_e, IL27_e, IL23}; level 1 if active inputs are exactly {IL23_e, IL21_e, IL27_e, IL23, STAT3}; level 1 if active inputs are exactly {IL23_e, IL21_e, IL27_e, IL23, IL21}; level 1 if active inputs are exactly {IL23_e, IL21_e, IL27_e, IL23, IL21, STAT3}; level 1 if active inputs are exactly {IL23_e, IL21_e, IL27_e, RORGT}; level 1 if active inputs are exactly {IL23_e, IL21_e, IL27_e, RORGT, STAT3}; level 1 if active inputs are exactly {IL23_e, IL21_e, IL27_e, RORGT, IL21}; level 1 if active inputs are exactly {IL23_e, IL21_e, IL27_e, RORGT, IL21, STAT3}; level 1 if active inputs are exactly {IL23_e, IL21_e, IL27_e, RORGT, IL23}; level 1 if active inputs are exactly {IL23_e, IL21_e, IL27_e, RORGT, IL23, STAT3}; level 1 if active inputs are exactly {IL23_e, IL21_e, IL27_e, RORGT, IL23, IL21}; level 1 if active inputs are exactly {IL23_e, IL21_e, IL27_e, RORGT, IL23, IL21, STAT3}; level 1 if active inputs are exactly {IL23_e, IL21_e, IL27_e, IL10}; level 1 if active inputs are exactly {IL23_e, IL21_e, IL27_e, IL10, STAT3}; level 1 if active inputs are exactly {IL23_e, IL21_e, IL27_e, IL10, IL21}; level 1 if active inputs are exactly {IL23_e, IL21_e, IL27_e, IL10, IL21, STAT3}; level 1 if active inputs are exactly {IL23_e, IL21_e, IL27_e, IL10, IL23}; level 1 if active inputs are exactly {IL23_e, IL21_e, IL27_e, IL10, IL23, STAT3}; level 1 if active inputs are exactly {IL23_e, IL21_e, IL27_e, IL10, IL23, IL21}; level 1 if active inputs are exactly {IL23_e, IL21_e, IL27_e, IL10, IL23, IL21, STAT3}; level 1 if active inputs are exactly {IL23_e, IL21_e, IL27_e, IL10, RORGT}; level 1 if active inputs are exactly {IL23_e, IL21_e, IL27_e, IL10, RORGT, STAT3}; level 1 if active inputs are exactly {IL23_e, IL21_e, IL27_e, IL10, RORGT, IL21}; level 1 if active inputs are exactly {IL23_e, IL21_e, IL27_e, IL10, RORGT, IL21, STAT3}; level 1 if active inputs are exactly {IL23_e, IL21_e, IL27_e, IL10, RORGT, IL23}; level 1 if active inputs are exactly {IL23_e, IL21_e, IL27_e, IL10, RORGT, IL23, STAT3}; level 1 if active inputs are exactly {IL23_e, IL21_e, IL27_e, IL10, RORGT, IL23, IL21}; level 1 if active inputs are exactly {IL23_e, IL21_e, IL27_e, IL10, RORGT, IL23, IL21, STAT3}; level 1 if active inputs are exactly {IL10_e}; level 1 if active inputs are exactly {IL10_e, STAT3}; level 1 if active inputs are exactly {IL10_e, IL21}; level 1 if active inputs are exactly {IL10_e, IL21, STAT3}; level 1 if active inputs are exactly {IL10_e, IL23}; level 1 if active inputs are exactly {IL10_e, IL23, STAT3}; level 1 if active inputs are exactly {IL10_e, IL23, IL21}; level 1 if active inputs are exactly {IL10_e, IL23, IL21, STAT3}; level 1 if active inputs are exactly {IL10_e, RORGT}; level 1 if active inputs are exactly {IL10_e, RORGT, STAT3}; level 1 if active inputs are exactly {IL10_e, RORGT, IL21}; level 1 if active inputs are exactly {IL10_e, RORGT, IL21, STAT3}; level 1 if active inputs are exactly {IL10_e, RORGT, IL23}; level 1 if active inputs are exactly {IL10_e, RORGT, IL23, STAT3}; level 1 if active inputs are exactly {IL10_e, RORGT, IL23, IL21}; level 1 if active inputs are exactly {IL10_e, RORGT, IL23, IL21, STAT3}; level 1 if active inputs are exactly {IL10, IL10_e}; level 1 if active inputs are exactly {IL10, IL10_e, STAT3}; level 1 if active inputs are exactly {IL10, IL10_e, IL21}; level 1 if active inputs are exactly {IL10, IL10_e, IL21, STAT3}; level 1 if active inputs are exactly {IL10, IL10_e, IL23}; level 1 if active inputs are exactly {IL10, IL10_e, IL23, STAT3}; level 1 if active inputs are exactly {IL10, IL10_e, IL23, IL21}; level 1 if active inputs are exactly {IL10, IL10_e, IL23, IL21, STAT3}; level 1 if active inputs are exactly {IL10, IL10_e, RORGT}; level 1 if active inputs are exactly {IL10, IL10_e, RORGT, STAT3}; level 1 if active inputs are exactly {IL10, IL10_e, RORGT, IL21}; level 1 if active inputs are exactly {IL10, IL10_e, RORGT, IL21, STAT3}; level 1 if active inputs are exactly {IL10, IL10_e, RORGT, IL23}; level 1 if active inputs are exactly {IL10, IL10_e, RORGT, IL23, STAT3}; level 1 if active inputs are exactly {IL10, IL10_e, RORGT, IL23, IL21}; level 1 if active inputs are exactly {IL10, IL10_e, RORGT, IL23, IL21, STAT3}; level 1 if active inputs are exactly {IL27_e, IL10_e}; level 1 if active inputs are exactly {IL27_e, IL10_e, STAT3}; level 1 if active inputs are exactly {IL27_e, IL10_e, IL21}; level 1 if active inputs are exactly {IL27_e, IL10_e, IL21, STAT3}; level 1 if active inputs are exactly {IL27_e, IL10_e, IL23}; level 1 if active inputs are exactly {IL27_e, IL10_e, IL23, STAT3}; level 1 if active inputs are exactly {IL27_e, IL10_e, IL23, IL21}; level 1 if active inputs are exactly {IL27_e, IL10_e, IL23, IL21, STAT3}; level 1 if active inputs are exactly {IL27_e, IL10_e, RORGT}; level 1 if active inputs are exactly {IL27_e, IL10_e, RORGT, STAT3}; level 1 if active inputs are exactly {IL27_e, IL10_e, RORGT, IL21}; level 1 if active inputs are exactly {IL27_e, IL10_e, RORGT, IL21, STAT3}; level 1 if active inputs are exactly {IL27_e, IL10_e, RORGT, IL23}; level 1 if active inputs are exactly {IL27_e, IL10_e, RORGT, IL23, STAT3}; level 1 if active inputs are exactly {IL27_e, IL10_e, RORGT, IL23, IL21}; level 1 if active inputs are exactly {IL27_e, IL10_e, RORGT, IL23, IL21, STAT3}; level 1 if active inputs are exactly {IL27_e, IL10, IL10_e}; level 1 if active inputs are exactly {IL27_e, IL10, IL10_e, STAT3}; level 1 if active inputs are exactly {IL27_e, IL10, IL10_e, IL21}; level 1 if active inputs are exactly {IL27_e, IL10, IL10_e, IL21, STAT3}; level 1 if active inputs are exactly {IL27_e, IL10, IL10_e, IL23}; level 1 if active inputs are exactly {IL27_e, IL10, IL10_e,

This is Reduced_Th_Differentiation (GINsim logical model, repository PlantSimLab/ADAM).



Model Generated by GINsim on February 22, 2010 8:25:36 AM CET, by removing the following nodes: IL12R, IL6R, GP130, IFNgR, IL2RG, IL12RB2, IFNGR1, NFkB, RUNX3, CD28, TCR, IL4RA, IL15R, IL21R, IL23R, smad3, IRF1, IL10RA, IL2RB, TGFbR, IL4R, IL15RA, IkB, IL10R, IL27R, IL27RA, IFNGR2, IL10RB, IL12RB1, IL6RA, IFNbR. (part 1 of 4)